Organism: Homo sapiens
Source: Membranome, membrane

Members (15):
ACP2, ATRAID, CLN5, GIMAP5, GLMP, LAMP1, LAMP2, LAMP3, M6PR, OSTM1, RNF152, RNF167, TMEM106B, TMEM9, TMEM9B

Category: Lysosomal membrane